Olfr558 (MGI:MGI:3030392)
Organism: Mus musculus
Type: Gene Ontology causal activity model

Annotated activities:
- Or51e1 acts causally upstream of or within G protein-coupled receptor signaling pathway [sequence alignment: PMID 14611657]
- Or51e1 acts causally upstream of or within sensory perception of smell [sequence alignment: PMID 14611657]
- Or51e1 has olfactory receptor activity [sequence alignment: PMID 14611657]
Other statements:
- Or51e1 (located in membrane) [sequence alignment: PMID 14611657]